Relations of Homo sapiens CT55 in Comparative Toxicogenomics Database, through Pathway Commons

CT55 is affected by Resveratrol [PMID 23557933]; aflatoxin B1 [PMID 30157460]; benzo[a]pyrene [PMID 27901495]; paracetamol [PMID 29067470].